Compound: (4Z,7Z,10Z,13Z,16Z,19Z)-Docosahexaenoic acid ethyl ester
KEGG compound C16185
Also called: DHA ethyl ester

Properties
Formula: C24H36O2
Exact mass: 356.2715
Mol weight: 356.54

Classification
Lipids > FA  Fatty acyls > FA04 Docosanoids > FA0400 Other Docosanoids

Cross-references
CAS: 81926-94-5
PubChem: 47205493
NIKKAJI: J599.432B
